MNXR195063: reaction in the MetaNetX namespace

Reaction: hexadecanoyl-CoA + Z-Lys-OMe = N6-Palmitoyl Z-Lys-OMe + CoA
Not balanced or not checked.
EC numbers: 2.3.1

The same reaction in each source database:
- SABIO-RK 15663: Palmitoyl-CoA + Z-Lys-OMe = Coenzyme A + N6-Palmitoyl Z-Lys-OMe
